Reaction catalysed:
- oxaloacetate + diphosphate = phosphoenolpyruvate + CO2 + phosphate
Rhea reactions: oxaloacetate + diphosphate = phosphoenolpyruvate + CO2 + phosphate (RHEA:22356)

Swiss-Prot proteins (4 in 2 organisms):
- Entamoeba histolytica (strain ATCC 30459 / HM-1:IMSS / ABRM): PEPCK1 (C4LY96), PEPCK2 (C4M1E4), PEPCK3 (C4LWQ8)
- Propionibacterium freudenreichii subsp. freudenreichii: RM25_0213 (A0A0C5URS1)

This is EC 4.1.1.38, phosphoenolpyruvate carboxykinase (diphosphate).
Other names: PEP carboxyphosphotransferase; phosphoenolpyruvate carboxykinase (pyrophosphate); phosphoenolpyruvate carboxylase; phosphopyruvate carboxylase
Class: Lyases (EC 4.-.-.-) > Carbon-carbon lyases (EC 4.1.-.-) > Carboxy-lyases (EC 4.1.1.-)
Comments:
- Also catalyzes the reaction: phosphoenolpyruvate + phosphate = pyruvate + diphosphate.
